OPP in an organism that the file does not name
Subsystem of OptFlux repository model iJK849, a genome-scale metabolic model of an organism that the file does not name. It holds 3 reactions.

1. Pyrophosphatase
   Diphosphate + H2O => 2 Phosphate + H+  (cytosol)

2. NADH Dehydrogenase
   q [mitochondrion] + Nicotinamide adenine dinucleotide - reduced [mitochondrion] + 5 H+ [mitochondrion] => qh2 [mitochondrion] + Nicotinamide adenine dinucleotide [mitochondrion] + 4 H+ [cytosol]

3. ubiquinol-6 cytochrome c reductase
   2 Ferricytochrome c C42H52FeN8O6S2 [mitochondrion] + qh2 [mitochondrion] + 2 H+ [mitochondrion] => 2 Ferrocytochrome c C42H53FeN8O6S2 [mitochondrion] + 4 H+ [cytosol] + q [mitochondrion]